Reaction: [alpha-D-Man-(1->3)-alpha-D-Man-(1->3)-alpha-D-Man-(1->2)-alpha-D-Man-(1->2)](n)-alpha-D-Man-(1->3)-alpha-D-Man-(1->3)-alpha-D-Man-(1->3)-alpha-D-GlcNAc-di-trans,octa-cis-undecaprenyl diphosphate (MNXM1088873) + 2 GDP-alpha-D-mannose (MNXM1104188) = alpha-D-Man-(1->2)-alpha-D-Man-(1->2)-[alpha-D-Man-(1->3)-alpha-D-Man-(1->3)-alpha-D-Man-(1->2)-alpha-D-Man-(1->2)](n)-alpha-D-Man-(1->3)-alpha-D-Man-(1->3)-alpha-D-Man-(1->3)-alpha-D-GlcNAc-di-trans,octa-cis-undecaprenyl diphosphate (MNXM1088970) + 2 GDP (MNXM1103285)
Not balanced or not checked.
Compounds:
- [alpha-D-Man-(1->3)-alpha-D-Man-(1->3)-alpha-D-Man-(1->2)-alpha-D-Man-(1->2)](n)-alpha-D-Man-(1->3)-alpha-D-Man-(1->3)-alpha-D-Man-(1->3)-alpha-D-GlcNAc-di-trans,octa-cis-undecaprenyl diphosphate (MNXM1088873; rheaP:14053)
- GDP-alpha-D-mannose (MNXM1104188; chebi:57527), C16H23N5O16P2, charge -2, SMILES NC1=NC2=C(N=CN2[C@@H]2O[C@H](COP(=O)([O-])OP(=O)([O-])O[C@H]3O[C@H](CO)[C@@H](O)[C@H](O)[C@@H]3O)[C@@H](O)[C@H]2O)C(=O)N1
- alpha-D-Man-(1->2)-alpha-D-Man-(1->2)-[alpha-D-Man-(1->3)-alpha-D-Man-(1->3)-alpha-D-Man-(1->2)-alpha-D-Man-(1->2)](n)-alpha-D-Man-(1->3)-alpha-D-Man-(1->3)-alpha-D-Man-(1->3)-alpha-D-GlcNAc-di-trans,octa-cis-undecaprenyl diphosphate (MNXM1088970; rheaP:9558)
- GDP (MNXM1103285; chebi:58189), C10H12N5O11P2, charge -3, SMILES NC1=NC2=C(N=CN2[C@@H]2O[C@H](COP(=O)([O-])OP(=O)([O-])[O-])[C@@H](O)[C@H]2O)C(=O)N1

The same reaction in each source database:
- Rhea: [alpha-D-Man-(1->3)-alpha-D-Man-(1->3)-alpha-D-Man-(1->2)-alpha-D-Man-(1->2)](n)-alpha-D-Man-(1->3)-alpha-D-Man-(1->3)-alpha-D-Man-(1->3)-alpha-D-GlcNAc-di-trans,octa-cis-undecaprenyl diphosphate + 2 GDP-alpha-D-mannose = alpha-D-Man-(1->2)-alpha-D-Man-(1->2)-[alpha-D-Man-(1->3)-alpha-D-Man-(1->3)-alpha-D-Man-(1->2)-alpha-D-Man-(1->2)](n)-alpha-D-Man-(1->3)-alpha-D-Man-(1->3)-alpha-D-Man-(1->3)-alpha-D-GlcNAc-di-trans,octa-cis-undecaprenyl diphosphate + 2 GDP + 2 H(+)

Names: polymannosyl GlcNAc-diphospho-ditrans,octacis-undecaprenol 2,3-alpha-mannosylpolymerase
EC numbers: 2.4.1.371 (polymannosyl GlcNAc-diphospho-ditrans,octacis-undecaprenol 2,3-alpha-mannosylpolymerase)
Source identifiers: Rhea 13789
MetaNetX MNXR165625
